Mitoxantrone
Cricetulus griseus, Comparative Toxicogenomics Database, MeSH D008942

Mitoxantrone results in increased activity of protein:
- CASP3 (PMID 16215684)

Interactions in context:
- acetyl-aspartyl-glutamyl-valyl-aspartal inhibits the reaction [Mitoxantrone results in increased activity of CASP3 protein] (PMID 16215684)
